a 2,3-saturated acyl-CoA (cpd40211) in ModelSEED biochemistry

formula C24H35N7O17P3RS, charge -4; SMILES *CCC(=O)SCCNC(=O)CCNC(=O)[C@H](O)C(C)(C)COP(=O)([O-])OP(=O)([O-])OC[C@H]1O[C@@H](n2cnc3c(N)ncnc32)[C@H](O)[C@@H]1OP(=O)([O-])[O-]

Synonyms: 2C longer acyl-CoA(4-); 3-substituted propanoyl-CoA(4-); 3-substituted propanoyl-coenzyme A(4-); 3-substituted propionyl-coenzyme A(4-)

ChEBI 65111

Formed in:
- NADPH + H+ + a (2E)-enoyl-CoA <=> NADP + a 2,3-saturated acyl-CoA (rxn50236)
Consumed in:
- NAD + a 2,3-saturated acyl-CoA <=> NADH + H+ + a (2E)-enoyl-CoA (rxn49191)
- NADP + a 2,3-saturated acyl-CoA <=> NADPH + H+ + a 2,3-dehydroacyl-CoA (rxn49478)
- O2 + a 2,3-saturated acyl-CoA <=> H2O2 + a (2E)-enoyl-CoA (rxn50913)
- FAD + a 2,3-saturated acyl-CoA <=> FADH2 + a (2E)-enoyl-CoA (rxn51965)
- H+ + a 2,3-saturated acyl-CoA + oxidized [electron-transfer flavoprotein] <=> Reduced electron-transferring flavoprotein + a (2E)-enoyl-CoA (rxn51966)
- Sulfur-Acceptors + a 2,3-saturated acyl-CoA <=> 2 H+ + Donor-H2 + a 2,3-dehydroacyl-CoA (rxn52657)